EC 3.5.2.13: 2,5-dioxopiperazine hydrolase (BRENDA)
Reaction: 2,5-Dioxopiperazine + H2O = glycylglycine
Class: Hydrolases > Acting on carbon-nitrogen bonds, other than peptide bonds > In cyclic amides
Synonyms: cyclo(Gly-Gly) hydrolase, hydrolase, cyclo(glycylglycine), 5,10-methylenetetrahydrofolate dehydrogenase/cyclohydrolase, MTHFDC

Muro, T.; Tominaga, Y.; Okada, S. Purification and some properties of cyclo(Gly-Gly) hydrolase from a strain of Bacillus sp. No. 106 (1985), Agric. Biol. Chem., 49, 1567-1572.
Organisms: Bacillus sp. (in: Bacteria), Bacillus sp. (in: Bacteria) No. 106
Substrates and products: 2,5-dioxopiperazine + H2O -> glycylglycine (highly specific, does not hydrolyze other piperazines) [Bacillus sp. (in: Bacteria), Bacillus sp. (in: Bacteria) No. 106]
Metals and ions: Ca2+ (activates) [Bacillus sp. (in: Bacteria)]; Mg2+ (activates) [Bacillus sp. (in: Bacteria)]; Na+ (activates) [Bacillus sp. (in: Bacteria)]; Sr2+ (activates) [Bacillus sp. (in: Bacteria)]
Inhibitors (-): Cu2+ [Bacillus sp. (in: Bacteria)]; monoiodoacetate [Bacillus sp. (in: Bacteria)]; Ni2+ [Bacillus sp. (in: Bacteria)]; PCMB [Bacillus sp. (in: Bacteria)]
KM: 11.1 mM for cyclo(Gly-Gly) [Bacillus sp. (in: Bacteria)]
Localisation: extracellular [Bacillus sp. (in: Bacteria)]
Source tissue: culture medium [Bacillus sp. (in: Bacteria)]
pH optimum: 7.5-8 [Bacillus sp. (in: Bacteria)]
pH range: 5-10 (pH 5: about 20% of maximal activity, pH 10: about 50% of maximal activity) [Bacillus sp. (in: Bacteria)]
Temperature optimum: 50 °C [Bacillus sp. (in: Bacteria)]
Temperature range: 30-70 °C (30°C: about 50% of maximal activity, 70°C: about 70% of maximal activity) [Bacillus sp. (in: Bacteria)]
pH stability: 5.5-9 (30°C, 3 h, stable) [Bacillus sp. (in: Bacteria)]
Thermal stability: 50 °C (pH 7.0, 15 min, stable below) [Bacillus sp. (in: Bacteria)]
Purification: strain No. 106 [Bacillus sp. (in: Bacteria)]

Kim, J.H.; Sung, M.W.; Lee, E.H.; Nam, K.H.; Hwang, K.Y. Crystallization and preliminary X-ray diffraction analysis of 5,10-methylenetetrahydrofolate dehydrogenase/cyclohydrolase from Thermoplasma acidophilum DSM 1728 (2008), J. Microbiol. Biotechnol., 18, 283-286.
Organisms: Thermoplasma acidophilum
Protein: strain DSM 1728
Substrates and products: formyltetrahydrofolate + H2O -> methylenetetrahydrofolate + ?
Activators (+): NAD+; NADP+
Subunits: dimer (x-ray crystallography)
Molecular weight: 30600 Da (SDS-PAGE)
Crystal structure: in the presence of NADP+, at 22°C, using polyethylene glycol 4000 as a precipitant, sitting drop vapour diffusion method
Cloning: expressed in Escherichia coli strain BL21 (DE3)
Purification: His-Trap affinity column chromatography and Superdex-S200 gel filtration
Names used: 5,10-methylenetetrahydrofolate dehydrogenase/cyclohydrolase; MTHFDC